# BLVRA
Type: protein
Organism: Homo sapiens
Identifier: P53004
Protein name: Biliverdin reductase A

Curated causal relations that act on it:
- AKT1 (RAC-alpha serine/threonine-protein kinase) up-regulates the activity of BLVRA by phosphorylation at Ser230 (LKRNRYLsFHFKSGS).
  Evidence (PMID 15870194): Site-directed mutagenesis, mass spectrometry, and kinetic analyses identified S(230) in hBVR (225)RNRYLSF sequence as the Akt1 target.
- INSR (Insulin receptor) up-regulates the activity of BLVRA by phosphorylation at Tyr228 (PGLKRNRyLSFHFKS), Tyr198 (EERKEDQyMKMTVCL), Tyr291 (LAEEIQKyCCSRK).
  Evidence (PMID 15870194): Human BVR (hBVR) also reduces the hemeoxygenase activity product biliverdin to bilirubin and is directly activated by insulin receptor kinase (IRK). in addition to Y198 in the YMKM motif, 2 other tyrosines, Y228 in the YLSF motif and Y291 in the C-terminus of the protein, are directly phosphorylated by IRK
- PRKCD (Protein kinase C delta type) up-regulates the activity of BLVRA by phosphorylation at Ser237 (SFHFKSGsLENVPNV), Ser33 (DLRNPHPsSAFLNLI), Ser21 (VGVGRAGsVRMRDLR).
  Evidence (PMID 22584576): LC-MS/MS analysis of PKCdelta-activated intact hBVR identified phosphorylated serine positions 21, 33, 230, and 237, corresponding to the hBVR Src homology-2 domain motif (Ser(230) and Ser(237)), flanking the ATP-binding motif (Ser(21)) and in PHPS sequence (Ser(33)) as targets of PKCdelta.  PKCdelta potentiated hBVR reductase activity and accelerated the rate of bilirubin formation.